BioModels BIOMD0000000246: Vasalou2010_Pacemaker_Neuron_SCN

Organism: Mammalia
Publication: PMID 20300645
Annotated as: GO:0042752

This the single cell model from the article:
A multiscale model to investigate circadian rhythmicity of pacemaker neurons in the suprachiasmatic nucleus.
Vasalou C, Henson MA. PLoS Comput Biol 2010 Mar 12;6(3):e1000706. PMID: 20300645 , DOI: 10.1371/journal.pcbi.1000706 ;
Abstract:
The suprachiasmatic nucleus (SCN) of the hypothalamus is a multicellular system that drives daily rhythms in mammalian behavior and physiology. Although the gene regulatory network that produces daily oscillations within individual neurons is well characterized, less is known about the electrophysiology of the SCN cells and how firing rate correlates with circadian gene expression. We developed a firing rate code model to incorporate known electrophysiological properties of SCN pacemaker cells, including circadian dependent changes in membrane voltage and ion conductances. Calcium dynamics were included in the model as the putative link between electrical firing and gene expression. Individual ion currents exhibited oscillatory patterns matching experimental data both in current levels and phase relationships. VIP and GABA neurotransmitters, which encode synaptic signals across the SCN, were found to play critical roles in daily oscillations of membrane excitability and gene expression. Blocking various mechanisms of intracellular calcium accumulation by simulated pharmacological agents (nimodipine, IP3- and ryanodine-blockers) reproduced experimentally observed trends in firing rate dynamics and core-clock gene transcription. The intracellular calcium concentration was shown to regulate diverse circadian processes such as firing frequency, gene expression and system periodicity. The model predicted a direct relationship between firing frequency and gene expression amplitudes, demonstrated the importance of intracellular pathways for single cell behavior and provided a novel multiscale framework which captured characteristics of the SCN at both the electrophysiological and gene regulatory levels.
Originally created by libAntimony v1.3 (using libSBML 4.1.0-b1)

Compartments: extra (size 1) GO:0005615, FMA:67883; cytoplasm (size 1) FMA:54527, GO:0005737; store (size 1) FMA:54527, GO:0005783; nucleus (size 1) GO:0005634, FMA:54527

Species
- Ca_in [cytoplasm]: initial 0.1; CHEBI:29108; KEGG C00076
- Ca_store [store]: initial 0.1; CHEBI:29108; KEGG C00076
- Ca_ex [extra]: initial 5; CHEBI:29108; KEGG C00076
- M_P: in cytoplasm; initial 2.8; UniProt P56645 PER3; UniProt O15055 PER2; UniProt O15534 PER1; CHEBI:33699
- M_C: in cytoplasm; initial 2; UniProt Q49AN0 CRY2; UniProt Q16526 CRY1; CHEBI:33699
- M_B: in cytoplasm; initial 7.94; UniProt O00327 BMAL1; CHEBI:33699
- P_C: in cytoplasm; initial 0.4; UniProt P56645 PER3; UniProt O15055 PER2; UniProt O15534 PER1
- C_C: in cytoplasm; initial 12; UniProt Q49AN0 CRY2; UniProt Q16526 CRY1
- P_CP: in cytoplasm; initial 0.13; UniProt P56645 PER3; UniProt O15055 PER2; UniProt O15534 PER1
- C_CP: in cytoplasm; initial 9; UniProt Q49AN0 CRY2; UniProt Q16526 CRY1; KEGG C00562
- PC_C: in cytoplasm; initial 1.26; UniProt Q16526 CRY1; UniProt P56645 PER3; UniProt O15534 PER1
- PC_N: in nucleus; initial 0.16; UniProt Q49AN0 CRY2; UniProt P56645 PER3; UniProt Q16526 CRY1; UniProt O15534 PER1
- PC_CP: in cytoplasm; initial 0.2; KEGG C00562; UniProt Q16526 CRY1; UniProt O15534 PER1; UniProt P56645 PER3
- PC_NP: in nucleus; initial 0.091; UniProt Q16526 CRY1; UniProt P56645 PER3; UniProt O15055 PER2; UniProt O15534 PER1
- B_C: in cytoplasm; initial 2.41; UniProt O00327 BMAL1
- B_CP: in cytoplasm; initial 0.48; KEGG C00562; UniProt O00327 BMAL1
- B_N: in nucleus; initial 1.94; UniProt O00327 BMAL1
- B_NP: in nucleus; initial 0.32; UniProt O00327 BMAL1
- I_N: in nucleus; initial 0.05
- CB: in cytoplasm; initial 0.12; UniProt P16220 CREB1
- VIP: in cytoplasm; initial 0; UniProt P32241 VIPR1
- Cl_ex [extra]: initial 114.5; CHEBI:17996; KEGG C00698
- Cl_o [cytoplasm]: initial 1; CHEBI:17996; KEGG C00698
- GABA [cytoplasm]: fixed; KEGG C00334; CHEBI:16865
- GABA_o [cytoplasm]: initial 0.2; CHEBI:16865; KEGG C00334
- K_in [cytoplasm]: fixed; CHEBI:29103; KEGG C00238
- K_ex [extra]: initial 1; CHEBI:29103; KEGG C00238
- Na_in [cytoplasm]: fixed; CHEBI:9175; KEGG C01330
- Na_ex [extra]: initial 145; CHEBI:9175; KEGG C01330

Reactions
1. vo (transport): (nothing) => 0.001 Ca_in [cytoplasm]
   modifier: B_C (raises the rate)
   rate = 1000 * cytoplasm * v_vo * B_C^n_vo / (K_vo + B_C^n_vo)
   GO:0070588
2. v_ca_out (transport): 0.001 Ca_in [cytoplasm] => (nothing)
   modifier: C_C (raises the rate)
   rate = 1000 * cytoplasm * v_kk * C_C^n_kk / (K_kk + C_C^n_kk) * Ca_in^n_kCa
   GO:0060401
3. v1 (transport): (nothing) => 0.001 Ca_in [cytoplasm]
   rate = 1000 * cytoplasm * V_M1 * beta_IP3
   GO:0005220
4. v2 (transport): 0.001 Ca_in [cytoplasm] <=> 0.001 Ca_store [store]
   rate = 1000 * cytoplasm * V_M2 * Ca_in^n_M2 / (K_2^n_M2 + Ca_in^n_M2)
   GO:0051208
5. v3 (transport): 0.001 Ca_store [store] <=> 0.001 Ca_in [cytoplasm]
   rate = 1000 * store * V_M3 * Ca_store^n_M3 / (K_R_Ca^n_M3 + Ca_store^n_M3) * Ca_in^p_A / (K_A^p_A + Ca_in^p_A)
   GO:0051209
6. v_Ca_leak (transport): 0.001 Ca_store [store] <=> 0.001 Ca_in [cytoplasm]
   rate = 1000 * store * k_f * Ca_store
   GO:0051209
7. MP_transcription (transcription): (nothing) => M_P
   modifiers: CB (raises the rate), B_N (raises the rate)
   rate = cytoplasm * (v_sP0 + C_T * CB / (K_C + CB)) * B_N^n_BN / (K_AP^n_BN + B_N^n_BN)
   GO:0009299
8. MP_decay (degradation): M_P => (nothing)
   rate = cytoplasm * (v_mP * M_P / (K_mP + M_P) + kd_mP * M_P)
   GO:0006402
9. MC_transcription (transcription): (nothing) => M_C
   modifier: B_N (raises the rate)
   rate = cytoplasm * v_sC * B_N^n_BN / (K_sC^n_BN + B_N^n_BN)
   GO:0009299
10. MC_decay (degradation): M_C => (nothing)
   rate = cytoplasm * (v_mC * M_C / (K_mC + M_C) + kd_mC * M_C)
   GO:0006402
11. MB_transcription (transcription): (nothing) => M_B
   modifier: B_N (lowers the rate)
   rate = cytoplasm * v_sB * K_IB^m_BN / (K_IB^m_BN + B_N^m_BN)
   GO:0009299
12. MB_decay (degradation): M_B => (nothing)
   rate = cytoplasm * (v_mB * M_B / (K_mB + M_B) + kd_mB * M_B)
   GO:0006402
13. PC_translation (translation): (nothing) => P_C
   modifier: M_P (raises the rate)
   rate = cytoplasm * ks_P * M_P
   GO:0006412
14. PC_degradation (degradation): P_C => (nothing)
   rate = cytoplasm * kd_n * P_C
15. PC_phosphorylation (phosphorylation): P_C <=> P_CP
   rate = cytoplasm * (V1_P * P_C / (K_p + P_C) - V2_P * P_CP / (K_dp + P_CP))
16. PCC_formation (protein complex formation): P_C + C_C <=> PC_C
   rate = cytoplasm * (k3 * P_C * C_C - k4 * PC_C)
   GO:0006461
17. CC_translation (translation): (nothing) => C_C
   modifier: M_C (raises the rate)
   rate = cytoplasm * ks_C * M_C
   GO:0006412
18. CC_degradation (degradation): C_C => (nothing)
   rate = cytoplasm * kd_nc * C_C
   GO:0030163
19. CC_phosphorylation (phosphorylation): C_C <=> C_CP
   rate = cytoplasm * (V1_C * C_C / (K_p + C_C) - V2_C * C_CP / (K_dp + C_CP))
20. PCP_degradation (degradation): P_CP => (nothing)
   rate = cytoplasm * (v_dPC * P_CP / (Kd + P_CP) + kd_n * P_CP)
   GO:0030163
21. CCP_degradation (degradation): C_CP => (nothing)
   rate = cytoplasm * (v_dCC * C_CP / (Kd + C_CP) + kd_n * C_CP)
   GO:0030163
22. PCC_shuttling: PC_C <=> PC_N
   rate = cytoplasm * k1 * PC_C - nucleus * k2 * PC_N
23. PCC_phosphorylation (phosphorylation): PC_C <=> PC_CP
   rate = cytoplasm * (V1_PC * PC_C / (K_p + PC_C) - V2_PC * PC_CP / (K_dp + PC_CP))
   GO:0006468
24. PCC_degradation (degradation): PC_C => (nothing)
   rate = cytoplasm * kd_n * PC_C
   GO:0030163
25. PCCP_degradation (degradation): PC_CP => (nothing)
   rate = cytoplasm * (vd_PCC * PC_CP / (Kd + PC_CP) + kd_n * PC_CP)
   GO:0030163
26. PCN_phosphorylation (phosphorylation): PC_N <=> PC_NP
   rate = nucleus * (V3_PC * PC_N / (K_p + PC_N) - V4_PC * PC_NP / (K_dp + PC_NP))
   GO:0006468
27. PCN_degradation (degradation): PC_N => (nothing)
   rate = nucleus * kd_n * PC_N
   GO:0030163
28. PCNP_degradation (degradation): PC_NP => (nothing)
   rate = nucleus * (vd_PCN * PC_NP / (Kd + PC_NP) + kd_n * PC_NP)
   GO:0030163
29. IN_formation (protein complex formation): B_N + PC_N <=> I_N
   rate = cytoplasm * (k7 * B_N * PC_N - k8 * I_N)
   GO:0006461
30. IN_degradation (degradation): I_N => (nothing)
   rate = nucleus * (vd_IN * I_N / (Kd + I_N) + kd_n * I_N)
   GO:0030163
31. BC_translation (translation): (nothing) => B_C
   modifier: M_B (raises the rate)
   rate = cytoplasm * ksB * M_B
   GO:0006412
32. BC_phosphorylation (phosphorylation): B_C <=> B_CP
   rate = cytoplasm * (V1_B * B_C / (K_p + B_C) - V2_B * B_CP / (K_dp + B_CP))
   GO:0006468
33. BC_shuttling: B_C <=> B_N
   rate = cytoplasm * k5 * B_C - nucleus * k6 * B_N
34. BC_degradation (degradation): B_C => (nothing)
   rate = cytoplasm * kd_n * B_C
   GO:0030163
35. BCP_degradation (degradation): B_CP => (nothing)
   rate = cytoplasm * (vd_BC * B_CP / (Kd + B_CP) + kd_n * B_CP)
   GO:0030163
36. BN_phosphorylation (phosphorylation): B_N <=> B_NP
   rate = nucleus * (V3_B * B_N / (K_p + B_N) - V4_B * B_NP / (K_dp + B_NP))
   GO:0006468
37. BN_degradation (degradation): B_N => (nothing)
   rate = nucleus * kd_n * B_N
   GO:0030163
38. BNP_degradation (degradation): B_NP => (nothing)
   rate = nucleus * (vd_BN * B_NP / (Kd + B_NP) + kd_n * B_NP)
   GO:0030163
39. CB_activation: (nothing) => CB
   rate = cytoplasm * (v_K * (1 - CB) / (K_1_CB + 1 - CB) - vP * CB / (K_2_CB + CB)) / WT
   GO:0032793
40. VIP_accumulation: (nothing) => VIP
   rate = cytoplasm * v_VIP * f_r^n_VIP / (K_VIP + f_r^n_VIP)
   GO:0004999, GO:0032800
41. VIP_depletion (degradation): VIP => (nothing)
   rate = cytoplasm * k_dVIP * VIP^n_dVIP
   GO:0004999, GO:0032801

Rules and equations
- GABA = GABA_o + v_GABA * VIP / (K_GABA + VIP)
- K_in = K_ex / theta_K
- Na_in = Na_ex / theta_Na
- v_K = V_MK * Ca_in / (k_MK + Ca_in) + V_b * beta / (k_b + beta)
- f_r = (-1) / (tau_m * ln((theta - R_star * I_star) / (V_reset - R_star * I_star)))
- beta = VIP / (VIP + K_D)
- v_sPc = v_sP0 + C_T * CB / (K_C + CB)
- E_Na = E_Na_0 * (T + T_abs) / (T_room + T_abs)
- E_K = E_K_0 * (T + T_abs) / (T_room + T_abs)
- E_L = E_L_0 * (T + T_abs) / (T_room + T_abs)
- E_Ca = k_q * (T + T_abs) / 2 * ln(Ca_ex / Ca_in) * 1000
- Cl_in = Cl_o + M_P / (K_Cl1 + M_P) * v_Cl1 + GABA^n_Cl / (K_Cl2 + GABA^n_Cl) * v_Cl2
- E_inhib = (-k_q) * (T + T_abs) * ln(Cl_ex / Cl_in) * 1000
- P_K = v_PK * B_C^n_PK / (K_PK + B_C^n_PK)
- theta_Na = exp(E_Na / (k_q * (T + T_abs) * 1000))
- theta_K = exp(E_K / (k_q * (T + T_abs) * 1000))
- alpha = 4 * P_Ca * Ca_in * 10^(-3) + P_K * K_in + P_Na * Na_in + P_Cl * Cl_ex
- beta_a = P_K * K_in - P_K * K_ex + P_Na * Na_in - P_Na * Na_ex + P_Cl * Cl_ex - P_Cl * Cl_in
- c = -(4 * P_Ca * Ca_ex * 10^(-3) + P_K * K_ex + P_Na * Na_ex + P_Cl * Cl_in)
- psi = (sqrt(beta_a^2 - 4 * alpha * c) - beta_a) / (2 * alpha)
- V_rest = R_g * (T + T_abs) / Faraday * ln(psi) * 1000
- theta = V_rest + V_theta
- V_reset = V_rest + 4
- R = V_R * V_rest / (K_R + V_rest)
- I_Na = g_Na * (V_rest - E_Na)
- g_K = g_K_0 + M_P / (K_gk + M_P) * v_gk
- I_Na_abs = sqrt(I_Na^2)
- g_ex = V_ex1 * I_Na_abs^n_ex1 / (K_ex1 + I_Na_abs^n_ex1) + Ca_in^n_ex2 / (K_ex2 + Ca_in^n_ex2) * V_ex2
- g_L = 1 / R
- g_Ca = v_Ca * M_P^n_Ca / (K_Ca + M_P^n_Ca)
- gK_Ca = VK_Ca * C_C^n_KCa / (K_KCa + C_C^n_KCa)
- I_star = g_Na * E_Na + g_Ca * E_Ca + g_K * E_K + g_L * E_L + gK_Ca * E_K - g_inhib * E_inhib - g_ex * E_ex
- R_star = 1 / (g_Na + g_K + g_L + g_Ca + gK_Ca - g_inhib - g_ex)
- tau_m = Cm * R_star

Parameters
v_vo = 0.09 uM per h; n_vo = 4.5; K_vo = 4.5 nM; v_kk = 3.3 per uM per h; n_kk = 0.1; K_kk = 0.02 nM; n_kCa = 2; V_M1 = 0.0003 uM per h; beta_IP3 = 0.5; V_M2 = 149.5 uM per h; n_M2 = 2.2; K_2 = 5 uM
V_M3 = 400 uM per h; n_M3 = 6; K_R_Ca = 3 uM; p_A = 4.2; K_A = 0.67 uM; k_f = 0.001 per h; v_sP0 = 1 nM per h; C_T = 1.6 nM per h; K_C = 0.15 nM; n_BN = 4; K_AP = 0.6 nM; v_mP = 1.1 nM per h
K_mP = 0.31 nM; kd_mP = 0.01 per h; v_sC = 1.1 nM per h; K_sC = 0.6 nM; v_mC = 1 nM per h; K_mC = 0.4 nM; kd_mC = 0.01 per h; v_sB = 1 nM per h; K_IB = 2.2 nM; m_BN = 2; v_mB = 0.8 nM per h; K_mB = 0.4 nM
kd_mB = 0.01 per h; ks_P = 0.6 per h; kd_n = 0.01 per h; V1_P nM per h; K_p = 0.1 nM; V2_P = 0.3 nM per h; K_dp = 0.1 nM; k3 = 0.4 per nM per h; k4 = 0.2 per h; ks_C = 1.6 per h; kd_nc = 0.12 per h; V1_C = 0.6 nM per h
V2_C = 0.1 nM per h; v_dPC = 0.7 per nM per h; Kd = 0.3 nM; v_dCC = 0.7 nM per h; k1 = 0.45 per h; k2 = 0.2 per h; V1_PC nM per h; V2_PC = 0.1 nM per h; vd_PCC = 0.7 nM per h; V3_PC nM per h; V4_PC = 0.1 nM per h; vd_PCN = 0.7 nM per h
k7 = 0.5 per nM per h; k8 = 0.1 per h; vd_IN = 0.8 nM per h; ksB = 0.12; V1_B = 0.5 nM per h; V2_B = 0.1 nM per h; k5 = 0.4; k6 = 0.2; vd_BC = 0.5 nM per h; V3_B = 0.5 nM per h; V4_B = 0.2 nM per h; vd_BN = 0.6 nM per h
K_1_CB = 0.01 nM; vP = 1 nM per h; K_2_CB = 0.01 nM; WT = 1; v_VIP = 0.5 nM per h; n_VIP = 1.9; K_VIP = 15; k_dVIP = 0.5; n_dVIP = 0.2; v_GABA = 19 nM; K_GABA = 3 nM; K_D = 0.08
V_MK = 5; k_MK = 2.9; V_b = 2; k_b = 2; E_Na_0 = 45 milliVolt; T = 37 kelvin; T_abs = 273.15 kelvin; T_room = 22 kelvin; E_K_0 = -97 milliVolt; E_L_0 = -29 milliVolt; k_q = 8.75e-05; K_Cl1 = 4
v_Cl1 = 15.5; n_Cl = -0.2; K_Cl2 = 1; v_Cl2 = 19; v_PK = 1.9; n_PK = -2; K_PK = 1; P_Ca = 0.05; P_Na = 0.036; P_Cl = 0.3; R_g = 8.314; Faraday = 96485
V_theta = 20 milliVolt; V_R = 0.41; K_R = 34 milliVolt; g_Na = 36 nanoSievert; g_K_0 = 9.7 nanoSievert; K_gk = 10 nM; v_gk = 10 nanoSievert; V_ex1 = 105; n_ex1 = 2.5; K_ex1 = 5.7405e+08 microAmpere; n_ex2 = -1; K_ex2 = 1 per uM
V_ex2 = 4.4; v_Ca = 12.3; n_Ca = 2.2; K_Ca = 22; VK_Ca = 3; n_KCa = -1; K_KCa = 0.16; g_inhib = 12.3 nanoSievert; E_ex = 0 milliVolt; Cm = 5; PK_o = 1.1; V_phos = 0.4

Initial assignments
- V1_P = V_phos
- V1_PC = V_phos
- V3_PC = V_phos